Other;SLC;SLC27
Organism: Homo sapiens
Source: Almen2009, classes

Members (5):
SLC27A1, SLC27A2, SLC27A4, SLC27A5, SLC27A6